IFH1 regulon
Candida albicans SC5314, YEASTRACT+

Systematic name: C5_02650C_A
Product: Ifh1p
Targets: 148 genes: 148 with DNA binding evidence, 0 with expression evidence, 0 with both
Sign: positive means that the factor raises the gene's expression

Chip-on-chip (direct evidence; Lavoie 2010, PMID 20231876). Strain SC5314. Condition: Control. Genes bound (148):
ACF2, ADA2, ADE17, ANT1, ARF2, C1_01360C_A, C1_01490W_A, C1_02330C_A, C1_02450C_A, TCB3, C1_03120W_A, C1_05720W_A, C1_06890C_A, C1_11050W_A, C1_12400C_A, C1_13030C_A, C2_03950W_A, C2_04620W_A, C2_05400W_A, C2_05410W_A, C2_05590C_A, C2_05710C_A, OSH4, C2_08380C_A, C2_09420W_A,
C3_00010C_A, C3_01670W_A, C3_01680C_A, C3_02120W_A, C3_04510W_A, C3_05110W_A, C3_05380W_A, C4_04390W_A, C4_07150W_A, C5_01530C_A, C5_01540W_A, C5_03550W_A, C6_01980C_A, C6_02090C_A, C6_02250W_A, CCP1, COX4, CR_03780C_A, CR_04110W_A, CR_07640C_A, CR_08130W_A, CR_08480C_A, ERG251, FGR41, GRR1,
GSH2, HGT18, HOL2, KTI11, LEU4, MCA1, MLP1, MMD1, PET127, PGA32, PHA2, PHM5, PRE2, RDN5, RFX1, RKI1, RLM1, RPL10, RPL10A, RPL11, RPL12, RPL13, RPL14, RPL15A, RPL16A,
RPL17B, RPL18, RPL19A, RPL2, RPL20B, RPL21A, RPL23A, RPL24A, RPL25, RPL27A, RPL28, RPL29, RPL3, RPL30, RPL32, RPL35, RPL37B, RPL39, RPL40B, RPL42, RPL43A, RPL6, RPL7, RPL82, RPL8B,
RPL9B, RPP0, RPP1A, RPP2A, RPP2B, RPS1, RPS10, RPS12, RPS14B, RPS15, RPS16A, RPS17B, RPS18, RPS19A, RPS20, RPS21, RPS21B, RPS22A, RPS23A, RPS24, RPS25B, RPS26A, RPS27, RPS28B, RPS30,
RPS42, RPS5, RPS6A, RPS7A, RPS8A, RPS9B, RTF1, SEC27, SIT1, STE50, TEF1, TEM1, TLO7, TNA1, TOS4, TRM2, TSR1, UBI3, UGA4, URA3, VAC7, YML6, YST1
